LIM domain kinase 1 (gene LIMK1, UniProt P53667, HMDBP01538, locus 7q11.23); also called LIMK-1

Organism: Homo sapiens
EC: 2.7.11.1
Location: Cytoplasm; Cell projection; growth cone
General function: Involved in ATP binding
Specific function: Protein kinase which regulates actin filament dynamics. Phosphorylates and inactivates the actin binding/depolymerizing factor cofilin, thereby stabilizing the actin cytoskeleton. Stimulates axonal outgrowth and may be involved in brain development. Isoform 3 has a dominant negative effect on actin cytoskeletal changes
Domains: PDZ (PF00595), Pkinase_Tyr (PF07714), LIM (PF00412)

Associated metabolites
Adenosine triphosphate; ADP

Gene Ontology
Function: protein binding; cation binding; protein kinase activity; transferase activity, transferring phosphorus-containing groups; ion binding; metal ion binding; binding; catalytic activity; transition metal ion binding; zinc ion binding; transferase activity; kinase activity; nucleoside binding; atp binding; adenyl ribonucleotide binding; adenyl nucleotide binding; purine nucleoside binding
Process: metabolic process; cellular metabolic process; protein amino acid phosphorylation; phosphorus metabolic process; phosphorylation; phosphate metabolic process

References
PMID 18669648, PMID 18691976, PMID 19369195, PMID 19413330, PMID 12853948, PMID 14759258, PMID 17344846, PMID 17192257, PMID 15660133, PMID 10436159, PMID 8183554, PMID 8689688, PMID 8812460, PMID 10196227, PMID 10652353, PMID 11832213, PMID 12807904, PMID 16230460, PMID 18028908